Egfl7 (MGI:MGI:2449923)
Organism: Mus musculus
Type: Gene Ontology causal activity model

Annotated activities:
- Egfl7 has Notch binding; input Notch4 [physical interaction: PMID 20947685]
- Egfl7 acts causally upstream of or within negative regulation of Notch signaling pathway [sequence orthology: GO_REF:0000008]
- Egfl7 acts causally upstream of or within positive regulation of endothelial cell proliferation [sequence orthology: GO_REF:0000008]
- Egfl7 acts causally upstream of or within negative regulation of cell migration [direct assay: PMID 14592969]
Other statements:
- Egfl7 (located in extracellular region) [direct assay: PMID 14592969]